Mu Opioid Receptor Agonism leads to Release of G Proteins
Key event relationship 1563, AOP-Wiki
Upstream event: Mu Opioid Receptor Agonism
Downstream event: Release of G Proteins

Part of:
- Mu Opioid Receptor Agonism leading to Analgesia via K Channel Opening (AOP 233)
- Mu Opioid Receptor Agonism leading to Analgesia via Ca Channel Inhibition (AOP 234)